Lokta-Volterra predator-prey dynamics model (CellML model, repository ModelEngineering/ExplorerSB)

This model is known to integrate to reproduce the desired results in COR and PCEnv. It is valid CellML and has consistent units.
The Lotka–Volterra equations, also known as the predator–prey equations, are a pair of first-order, non-linear, differential equations frequently used to describe the dynamics of biological systems in which two species interact, one a predator and one its prey. They were proposed independently by Alfred J. Lotka in 1925 and Vito Volterra in 1926. This model is parameterised as follows: x = 10, y = 5, A = 1.5, B = 1, C = 3, D = 1.
For more information on this model please see the Wikipedia entry on this subject

Component all
  values: x = 10, y = 5, A = 1.5, B = 1, C = 3, D = 1
  d(x)/dt = A * x - B * x * y
  d(y)/dt = (-C) * y + D * x * y